A glycan

Properties
Mass: 1299.2 (Asn)
Composition: (GlcNAc)4 (Man)3 (Asn)1

Name of this glycan: (GlcNAc)4 (Man)3 (Asn)1
KEGG glycan G10762

Cross-references
CCSD
GlyTouCan: G98140IX
JCGGDB: JCGG-STR013762
